Complex: E2F4-DP1 transcriptional regulator complex
Organism: Homo sapiens
Complex Portal accession: CPX-7641
Also called: E2F1-DP1 complex; E2F1:DP1
Assembly: Heterodimer

Transcription factor complex which binds DNA through the E2 recognition site, 5'-TTTC[CG]CGC-3'. Primarily involved in gene repression, the complex is required for the maintenance of cell cycle arrest in G0/G1 through repression of cell cycle genes.

Properties: The heterodimer has an intertwined structure consisting of an intermolecular coiled coil, an intermolecular beta- sandwich, five additional alpha-helices and a short two-stranded beta-sheet. The coiled coil (CC) is formed by a 35 residue helix from the E2F1 CC domain and a 48 residue helix from the TFDP1 CC domain. The intermolecular beta-sandwich structure consists of two four-stranded beta-sheets that pack across a mixed hydrophobic core involving both E2F1 and TFDP1 side chains. Each sheet has a pair of strands from E2F1 and a pair of strands from TFDP1.

Gene Ontology: regulation of DNA-templated transcription (GO:0006355); transcription cis-regulatory region binding (GO:0000976); DNA-binding transcription factor activity, RNA polymerase II-specific (GO:0000981); sequence-specific DNA binding (GO:0043565); RNA polymerase II transcription factor complex (GO:0090575)

Components:
1. TFDP1 (Transcription factor Dp-1, UniProt Q14186), 1 copy
2. E2F4 (Transcription factor E2F4, UniProt Q16254), 1 copy

Evidence: physical interaction evidence used in manual assertion (ECO:0000353); intact:EBI-6878536
References: PMID 27753528